Organism: Escherichia coli O127:H6 (strain E2348/69 / EPEC)

Member: Cysteine desulfurase IscS, gene iscS (E2348C_2813), UniProt B7UGX6, EC 2.8.1.7
  (sulfur carrier)-H + L-cysteine = (sulfur carrier)-SH + L-alanine [RHEA:43892]
  Cofactors: pyridoxal 5'-phosphate
  Location: Cytoplasm
  Function: Master enzyme that delivers sulfur to a number of partners involved in Fe-S cluster assembly, tRNA modification or cofactor biosynthesis. Catalyzes the removal of elemental sulfur and selenium atoms from cysteine and selenocysteine to produce alanine. Functions as a sulfur delivery protein for Fe-S cluster synthesis onto IscU, an Fe-S scaffold assembly protein, as well as other S acceptor proteins. Also functions as a selenium delivery protein in the pathway for the biosynthesis of selenophosphate.
  Evidence for the pathway: by sequence model
Member: Cysteine desulfuration protein SufE, gene sufE (E2348C_1764), UniProt B7US18
  Location: Cytoplasm
  Function: Participates in cysteine desulfuration mediated by SufS. Cysteine desulfuration mobilizes sulfur from L-cysteine to yield L-alanine and constitutes an essential step in sulfur metabolism for biosynthesis of a variety of sulfur-containing biomolecules. Functions as a sulfur acceptor for SufS, by mediating the direct transfer of the sulfur atom from the S-sulfanylcysteine of SufS, an intermediate product of cysteine desulfuration process.
  Evidence for the pathway: by sequence model
Member: Cysteine desulfurase, gene sufS (E2348C_1765), UniProt B7US19, EC 2.8.1.7, 4.4.1.16
  (sulfur carrier)-H + L-cysteine = (sulfur carrier)-SH + L-alanine [RHEA:43892]
  L-selenocysteine + AH2 = hydrogenselenide + L-alanine + A + H(+) [RHEA:11632]
  Cofactors: pyridoxal 5'-phosphate
  Location: Cytoplasm
  Evidence for the pathway: by sequence model

Pathway: iron-sulfur cluster biosynthesis (cofactor biosynthesis) in Escherichia coli O127:H6 (strain E2348/69 / EPEC).
